MNXR193274: 3-oxoacyl-[acyl-carrier-protein] reductase

Reaction: a (10S)-10-methyl-3-oxododecanoyl-[acp] + H(+) + NADPH = a (3R,10S)-3-hydroxy-10-methyldodecanoyl-[acp] + NADP(+)
Mass and charge balanced.
Compounds:
- a (10S)-10-methyl-3-oxododecanoyl-[acp] (MNXM1133773; metacycM:10-Methyl-3-Oxododecanoyl-ACPs), C27H47N3O10PS*2, charge -1, SMILES [*]N[C@@H](COP(=O)([O-])OCC(C)(C)[C@@H](O)C(=O)NCCC(=O)NCCSC(=O)CC(=O)CCCCCC[C@@H](C)CC)C([*])=O
- H(+) (MNXM1; mnx:PROTON), H, charge 1, SMILES [H+]
- NADPH (MNXM738702; chebi:57783), C21H26N7O17P3, charge -4, SMILES NC(=O)C1=CN([C@@H]2O[C@H](COP(=O)([O-])OP(=O)([O-])OC[C@H]3O[C@@H](N4C=NC5=C4N=CN=C5N)[C@H](OP(=O)([O-])[O-])[C@@H]3O)[C@@H](O)[C@H]2O)C=CC1
- a (3R,10S)-3-hydroxy-10-methyldodecanoyl-[acp] (MNXM1133863; metacycM:3-Hydroxy-10-Methyldodecanoyl-ACPs), C27H49N3O10PS*2, charge -1, SMILES [*]N[C@@H](COP(=O)([O-])OCC(C)(C)[C@@H](O)C(=O)NCCC(=O)NCCSC(=O)C[C@H](O)CCCCCC[C@@H](C)CC)C([*])=O
- NADP(+) (MNXM5; chebi:58349), C21H25N7O17P3, charge -3, SMILES NC(=O)C1=CC=C[N+]([C@@H]2O[C@H](COP(=O)([O-])OP(=O)([O-])OC[C@H]3O[C@@H](N4C=NC5=C4N=CN=C5N)[C@H](OP(=O)([O-])[O-])[C@@H]3O)[C@@H](O)[C@H]2O)=C1
EC numbers: 1.1.1.100 (3-oxoacyl-[acyl-carrier-protein] reductase)

The same reaction in each source database:
- MetaCyc RXN-21626: a (3R,10S)-3-hydroxy-10-methyldodecanoyl-[acp] + NADP+ <= a (10S)-10-methyl-3-oxododecanoyl-[acp] + NADPH + H+
